Relations of Homo sapiens PPIAP8 in Comparative Toxicogenomics Database, through Pathway Commons

PPIAP8 is affected by chloropicrin [PMID 26352163, 28476498].